Subunits of the TTT complex, aka ASTRA
GO-CAM causal activity model. Organism: Saccharomyces cerevisiae S288C.

Other statements:
- ASA1 (part of TTT Hsp90 cochaperone complex) [PMID 19040720]
- RVB1 (part of TTT Hsp90 cochaperone complex) [PMID 19040720]
- RVB2 (part of TTT Hsp90 cochaperone complex) [PMID 19040720]
- TEL2 (part of TTT Hsp90 cochaperone complex) [PMID 19040720]
- TRA1 (part of TTT Hsp90 cochaperone complex) [PMID 19040720]
- TTI1 (part of TTT Hsp90 cochaperone complex) [PMID 19040720]
- TTI2 (part of TTT Hsp90 cochaperone complex) [PMID 19040720]

Gene products: ASA1, RVB1, RVB2, TEL2, TRA1, TTI1, TTI2